Levels of miR-146a and miR-146b are regulated by innate immune signaling
MiR-146 and miR-125 in the regulation of innate immunity and inflammation. Hye-Mi Lee, et al. BMB Rep. 2016 Jun 30;49(6):311-318. PMC5070718, Fig. 1

The levels of miR-146a and miR-146b are regulated by innate immune signaling. The levels of miR-146a and miR-146b are up- or down- regulated by TLR-induced intracellular signaling. TLR3 activates PI3K-JNK and NF-κB signal pathways, which up-regulates the level of miR-146a. TLR2 signaling activates the IRAK1-TRAF6-NFκB pathway that enhances inflammatory responses through producing proinflammatory cytokines and chemokines. The activation of miR-146a decreases proinflammatory cytokines via inhibiting IRAK1 and TRAF6. MiR-146b level is up-regulated by TLR4 signaling through STAT3 and IL-10. Angiopoietin-1 induces miR-146b expression. The expression of miR-146a is negatively regulated by IFN-induced CARD10-IRAK1 pathway.

Candidate Homo sapiens genes, from OCR of the figure and alias matching: MAPK10, NFKB1, PIK3R4, PIK3CA, CCL20, TLR4, TNF, PIK3R5, MAPK9, MAPK8, TLR3, PIK3R6, CARD10, PIK3CD, PIK3CG, IL10, TRAF6, F11R, TLR2, IFNGR1, PIK3CB, CXCL8, CCL5, IRAK1, PIK3R3, STAT3
